Organism: Homo sapiens

Regulation collected from pathway and interaction resources:
PBK (Lymphokine-activated killer T-cell-originated protein kinase) acts on [this gene product] [HPRD, PhosphoPoint, SPIKE; PMID 16189514, 16713569]
[this gene product] ([this gene product]) inhibits [this gene product] [HINT, SIGNOR; PMID 11279055, 14561866]
BIRC6+RPS27A complex activates [this gene product] [SIGNOR; PMID 34199813]
BIRC6+UBA52 complex activates [this gene product] [SIGNOR; PMID 34199813]
BIRC6+UBB complex activates [this gene product] [SIGNOR; PMID 34199813]
BIRC6+UBC complex activates [this gene product] [SIGNOR; PMID 34199813]
RPS27A+UBE2A complex activates [this gene product] [SIGNOR; PMID 34199813]
RPS27A+UBE2B complex activates [this gene product] [SIGNOR; PMID 34199813]
RPS27A+UBE2C complex activates [this gene product] [SIGNOR; PMID 34199813]
RPS27A+UBE2D1 complex activates [this gene product] [SIGNOR; PMID 34199813]
RPS27A+UBE2D2 complex activates [this gene product] [SIGNOR; PMID 34199813]
RPS27A+UBE2D3 complex activates [this gene product] [SIGNOR; PMID 34199813]
RPS27A+UBE2D4 complex activates [this gene product] [SIGNOR; PMID 34199813]
RPS27A+UBE2E1 complex activates [this gene product] [SIGNOR; PMID 34199813]
RPS27A+UBE2E2 complex activates [this gene product] [SIGNOR; PMID 34199813]
RPS27A+UBE2E3 complex activates [this gene product] [SIGNOR; PMID 34199813]
RPS27A+UBE2G1 complex activates [this gene product] [SIGNOR; PMID 34199813]
RPS27A+UBE2G2 complex activates [this gene product] [SIGNOR; PMID 34199813]
RPS27A+UBE2H complex activates [this gene product] [SIGNOR; PMID 34199813]
RPS27A+UBE2I complex activates [this gene product] [SIGNOR; PMID 34199813]
RPS27A+UBE2J1 complex activates [this gene product] [SIGNOR; PMID 34199813]
RPS27A+UBE2J2 complex activates [this gene product] [SIGNOR; PMID 34199813]
RPS27A+UBE2K complex activates [this gene product] [SIGNOR; PMID 34199813]
RPS27A+UBE2L3 complex activates [this gene product] [SIGNOR; PMID 34199813]
RPS27A+UBE2L5 complex activates [this gene product] [SIGNOR; PMID 34199813]
RPS27A+UBE2L6 complex activates [this gene product] [SIGNOR; PMID 34199813]
RPS27A+UBE2M complex activates [this gene product] [SIGNOR; PMID 34199813]
RPS27A+UBE2N complex activates [this gene product] [SIGNOR; PMID 34199813]
RPS27A+UBE2NL complex activates [this gene product] [SIGNOR; PMID 34199813]
RPS27A+UBE2Q1 complex activates [this gene product] [SIGNOR; PMID 34199813]
RPS27A+UBE2Q2 complex activates [this gene product] [SIGNOR; PMID 34199813]
RPS27A+UBE2R2 complex activates [this gene product] [SIGNOR; PMID 34199813]
RPS27A+UBE2S complex activates [this gene product] [SIGNOR; PMID 34199813]
RPS27A+UBE2T complex activates [this gene product] [SIGNOR; PMID 34199813]
RPS27A+UBE2U complex activates [this gene product] [SIGNOR; PMID 34199813]
RPS27A+UBE2V1 complex activates [this gene product] [SIGNOR; PMID 34199813]
RPS27A+UBE2V2 complex activates [this gene product] [SIGNOR; PMID 34199813]
RPS27A+UBE2W complex activates [this gene product] [SIGNOR; PMID 34199813]
RPS27A+UBE2Z complex activates [this gene product] [SIGNOR; PMID 34199813]
UBA52+UBE2A complex activates [this gene product] [SIGNOR; PMID 34199813]
UBA52+UBE2B complex activates [this gene product] [SIGNOR; PMID 34199813]
UBA52+UBE2C complex activates [this gene product] [SIGNOR; PMID 34199813]
UBA52+UBE2D1 complex activates [this gene product] [SIGNOR; PMID 34199813]
UBA52+UBE2D2 complex activates [this gene product] [SIGNOR; PMID 34199813]
UBA52+UBE2D3 complex activates [this gene product] [SIGNOR; PMID 34199813]
UBA52+UBE2D4 complex activates [this gene product] [SIGNOR; PMID 34199813]
UBA52+UBE2E1 complex activates [this gene product] [SIGNOR; PMID 34199813]
UBA52+UBE2E2 complex activates [this gene product] [SIGNOR; PMID 34199813]
UBA52+UBE2E3 complex activates [this gene product] [SIGNOR; PMID 34199813]
UBA52+UBE2G1 complex activates [this gene product] [SIGNOR; PMID 34199813]
UBA52+UBE2G2 complex activates [this gene product] [SIGNOR; PMID 34199813]
UBA52+UBE2H complex activates [this gene product] [SIGNOR; PMID 34199813]
UBA52+UBE2I complex activates [this gene product] [SIGNOR; PMID 34199813]
UBA52+UBE2J1 complex activates [this gene product] [SIGNOR; PMID 34199813]
UBA52+UBE2J2 complex activates [this gene product] [SIGNOR; PMID 34199813]
UBA52+UBE2K complex activates [this gene product] [SIGNOR; PMID 34199813]
UBA52+UBE2L3 complex activates [this gene product] [SIGNOR; PMID 34199813]
UBA52+UBE2L5 complex activates [this gene product] [SIGNOR; PMID 34199813]
UBA52+UBE2L6 complex activates [this gene product] [SIGNOR; PMID 34199813]
UBA52+UBE2M complex activates [this gene product] [SIGNOR; PMID 34199813]
UBA52+UBE2N complex activates [this gene product] [SIGNOR; PMID 34199813]
UBA52+UBE2NL complex activates [this gene product] [SIGNOR; PMID 34199813]
UBA52+UBE2Q1 complex activates [this gene product] [SIGNOR; PMID 34199813]
UBA52+UBE2Q2 complex activates [this gene product] [SIGNOR; PMID 34199813]
UBA52+UBE2R2 complex activates [this gene product] [SIGNOR; PMID 34199813]
UBA52+UBE2S complex activates [this gene product] [SIGNOR; PMID 34199813]
UBA52+UBE2T complex activates [this gene product] [SIGNOR; PMID 34199813]
UBA52+UBE2U complex activates [this gene product] [SIGNOR; PMID 34199813]
UBA52+UBE2V1 complex activates [this gene product] [SIGNOR; PMID 34199813]
UBA52+UBE2V2 complex activates [this gene product] [SIGNOR; PMID 34199813]
UBA52+UBE2W complex activates [this gene product] [SIGNOR; PMID 34199813]
UBA52+UBE2Z complex activates [this gene product] [SIGNOR; PMID 34199813]
UBB+UBE2A complex activates [this gene product] [SIGNOR; PMID 34199813]
UBB+UBE2B complex activates [this gene product] [SIGNOR; PMID 34199813]
UBB+UBE2C complex activates [this gene product] [SIGNOR; PMID 34199813]
UBB+UBE2D1 complex activates [this gene product] [SIGNOR; PMID 34199813]
UBB+UBE2D2 complex activates [this gene product] [SIGNOR; PMID 34199813]
UBB+UBE2D3 complex activates [this gene product] [SIGNOR; PMID 34199813]
UBB+UBE2D4 complex activates [this gene product] [SIGNOR; PMID 34199813]
UBB+UBE2E1 complex activates [this gene product] [SIGNOR; PMID 34199813]
UBB+UBE2E2 complex activates [this gene product] [SIGNOR; PMID 34199813]
UBB+UBE2E3 complex activates [this gene product] [SIGNOR; PMID 34199813]
UBB+UBE2G1 complex activates [this gene product] [SIGNOR; PMID 34199813]
UBB+UBE2G2 complex activates [this gene product] [SIGNOR; PMID 34199813]
UBB+UBE2H complex activates [this gene product] [SIGNOR; PMID 34199813]
UBB+UBE2I complex activates [this gene product] [SIGNOR; PMID 34199813]
UBB+UBE2J1 complex activates [this gene product] [SIGNOR; PMID 34199813]
UBB+UBE2J2 complex activates [this gene product] [SIGNOR; PMID 34199813]
UBB+UBE2K complex activates [this gene product] [SIGNOR; PMID 34199813]
UBB+UBE2L3 complex activates [this gene product] [SIGNOR; PMID 34199813]
UBB+UBE2L5 complex activates [this gene product] [SIGNOR; PMID 34199813]
UBB+UBE2L6 complex activates [this gene product] [SIGNOR; PMID 34199813]
UBB+UBE2M complex activates [this gene product] [SIGNOR; PMID 34199813]
UBB+UBE2N complex activates [this gene product] [SIGNOR; PMID 34199813]
UBB+UBE2NL complex activates [this gene product] [SIGNOR; PMID 34199813]
UBB+UBE2Q1 complex activates [this gene product] [SIGNOR; PMID 34199813]
UBB+UBE2Q2 complex activates [this gene product] [SIGNOR; PMID 34199813]
UBB+UBE2R2 complex activates [this gene product] [SIGNOR; PMID 34199813]
UBB+UBE2S complex activates [this gene product] [SIGNOR; PMID 34199813]
UBB+UBE2T complex activates [this gene product] [SIGNOR; PMID 34199813]
UBB+UBE2U complex activates [this gene product] [SIGNOR; PMID 34199813]
UBB+UBE2V1 complex activates [this gene product] [SIGNOR; PMID 34199813]
UBB+UBE2V2 complex activates [this gene product] [SIGNOR; PMID 34199813]
UBB+UBE2W complex activates [this gene product] [SIGNOR; PMID 34199813]
UBB+UBE2Z complex activates [this gene product] [SIGNOR; PMID 34199813]
UBC+UBE2A complex activates [this gene product] [SIGNOR; PMID 34199813]
UBC+UBE2B complex activates [this gene product] [SIGNOR; PMID 34199813]
UBC+UBE2C complex activates [this gene product] [SIGNOR; PMID 34199813]
UBC+UBE2D1 complex activates [this gene product] [SIGNOR; PMID 34199813]
UBC+UBE2D2 complex activates [this gene product] [SIGNOR; PMID 34199813]
UBC+UBE2D3 complex activates [this gene product] [SIGNOR; PMID 34199813]
UBC+UBE2D4 complex activates [this gene product] [SIGNOR; PMID 34199813]
UBC+UBE2E1 complex activates [this gene product] [SIGNOR; PMID 34199813]
UBC+UBE2E2 complex activates [this gene product] [SIGNOR; PMID 34199813]
UBC+UBE2E3 complex activates [this gene product] [SIGNOR; PMID 34199813]
UBC+UBE2G1 complex activates [this gene product] [SIGNOR; PMID 34199813]
UBC+UBE2G2 complex activates [this gene product] [SIGNOR; PMID 34199813]
UBC+UBE2H complex activates [this gene product] [SIGNOR; PMID 34199813]
UBC+UBE2I complex activates [this gene product] [SIGNOR; PMID 34199813]
UBC+UBE2J1 complex activates [this gene product] [SIGNOR; PMID 34199813]
UBC+UBE2J2 complex activates [this gene product] [SIGNOR; PMID 34199813]
UBC+UBE2K complex activates [this gene product] [SIGNOR; PMID 34199813]
UBC+UBE2L3 complex activates [this gene product] [SIGNOR; PMID 34199813]
UBC+UBE2L5 complex activates [this gene product] [SIGNOR; PMID 34199813]
UBC+UBE2L6 complex activates [this gene product] [SIGNOR; PMID 34199813]
UBC+UBE2M complex activates [this gene product] [SIGNOR; PMID 34199813]
UBC+UBE2N complex activates [this gene product] [SIGNOR; PMID 34199813]
UBC+UBE2NL complex activates [this gene product] [SIGNOR; PMID 34199813]
UBC+UBE2Q1 complex activates [this gene product] [SIGNOR; PMID 34199813]
UBC+UBE2Q2 complex activates [this gene product] [SIGNOR; PMID 34199813]
UBC+UBE2R2 complex activates [this gene product] [SIGNOR; PMID 34199813]
UBC+UBE2S complex activates [this gene product] [SIGNOR; PMID 34199813]
UBC+UBE2T complex activates [this gene product] [SIGNOR; PMID 34199813]
UBC+UBE2U complex activates [this gene product] [SIGNOR; PMID 34199813]
UBC+UBE2V1 complex activates [this gene product] [SIGNOR; PMID 34199813]
UBC+UBE2V2 complex activates [this gene product] [SIGNOR; PMID 34199813]
UBC+UBE2W complex activates [this gene product] [SIGNOR; PMID 34199813]
UBC+UBE2Z complex activates [this gene product] [SIGNOR; PMID 34199813]
STAT6 (Signal transducer and activator of transcription 6) regulates transcription of [this gene product] [PAZAR; PMID 21828071]
Binding partners, no direction known: APEX2 [HPRD, SPIKE; PMID 16189514, 16713569]; APTX [HPRD, SPIKE; PMID 16713569]; BYSL [HPRD, HuRI, InnateDB, IntAct, SPIKE; PMID 16189514, 25416956, 32296183, 16713569]; COPB1 [HPRD, HuRI, IntAct, SPIKE; PMID 16189514, 32296183, 16713569]; CWF19L2 [HuRI, IntAct; PMID 25416956, 32296183]; DLGAP5 [HPRD, SPIKE; PMID 16189514, 16713569]; ELOA2 [HPRD, SPIKE; PMID 16189514, 16713569]; EWSR1 [HPRD, SPIKE; PMID 16189514, 16713569]; FAM107A [HPRD, SPIKE; PMID 16189514, 17145710]; FAM124B [HPRD, SPIKE; PMID 16189514, 17145710]; FXR2 [HPRD, SPIKE; PMID 16189514, 16713569]; KIAA0408 [HPRD, SPIKE; PMID 16189514, 16713569]; MAGEB18 [HPRD, SPIKE; PMID 16189514, 17145710]; MCM10 [HPRD, SPIKE; PMID 16189514, 16713569]; MCRS1 [HPRD, IntAct, SPIKE; PMID 16189514, 25416956, 16713569]; NUDT18 [HPRD, SPIKE; PMID 16189514, 17145710]; PNKP [HINT, HPRD, HuRI, IntAct, SPIKE; PMID 38225382, 16189514, 32296183, 16713569]; PRC1 [HPRD, InnateDB, IntAct, SPIKE; PMID 16189514, 19447967, 16713569]; RHPN1 [HPRD, SPIKE; PMID 16189514, 16713569]; RIBC2 [HPRD, SPIKE; PMID 16189514, 16713569]; TRAF1 [HPRD, SPIKE; PMID 11279055, 16713569]; TRAF2 [HPRD, SPIKE; PMID 11279055, 16713569]; TRAF3 [HPRD, SPIKE; PMID 11279055, 16713569]; TRAF4 [HPRD, SPIKE; PMID 11279055, 16713569]; TRAF5 [HPRD, SPIKE; PMID 11279055, 16713569]; TRAF6 [BioGRID, HINT, HPRD, InnateDB, SPIKE; PMID 33839419, 11279055, 30254148, 16713569]; ZNF417 [HPRD, IntAct, SPIKE; PMID 16189514, 25416956, 16713569]; ZNF655 [HPRD, SPIKE; PMID 16189514, 16713569]

Intercellular roles and location: intracellular

Target: TRIM37
Identifier: O94972
Protein name: E3 ubiquitin-protein ligase TRIM37